Regulation of Expression and Function of Type II Classical Cadherins

Organism: Homo sapiens
Source: Reactome R-HSA-9764260; GO: regulation of cell-cell adhesion mediated by cadherin (GO:2000047)

Parent pathway: Regulation of Homotypic Cell-Cell Adhesion
Sub-pathways:
- Regulation of CDH11 Expression and Function
- Regulation of CDH19 Expression and Function

Type II classical cadherins are comprised of five extracellular cadherin (EC) repeats in their ectodomain. The first cadherin repeat (EC1) of type II classical cadherins has two conserved tryptophan residues, at positions 2 and 4. The conserved tryptophan residues are critical for dimerization. Trans dimerization of classical cadherins occurs through a unique mechanism, called 'strand swapping', where one set of interactions in two monomers is replaced with an equivalent set of interactions in a dimer, through exchange of an N-terminal beta-strand facilitating docking of the Trp residues into a hydrophobic receptor pocket of the binding partner. This strand-swapping mechanism is aided by an intermediate non-swapped dimer, called X dimer, in accordance with the induced fit model. Type II classical cadherins include CDH5 (cadherin-5, also known as VE-cadherin, an atypical type II cadherin), CDH6 (cadherin-6, also known as K-cadherin), CDH7 (cadherin-7), CDH8 (cadherin-8), CDH9 (cadherin-9, also known as T1-cadherin), CDH10 (cadherin-10, also known as T2-cadherin), CDH11 (cadherin-11, also known as OB-cadherin), CDH12 (cadherin-12, also known as N-cadherin 2), CDH18 (cadherin-18), CDH19 (cadherin-19), CDH20 (cadherin-20), CDH22 (cadherin-22), and CDH24 (cadherin-24). For review, refer to Brasch et al. 2012, Gul et al. 2017.
Type II classical cadherins are predominantly expressed in the nervous system where they govern formation of neuronal circuits (e.g. cold perception, motor neuron bundling). In addition to homotypic dimer formation, type II classical cadherins form heterotypic dimers with other type II classical cadherins and can be divided into three specificity subgroups based on their binding preferences. The specificity subgroups correspond to the branches of the phylogenetic tree where binding between members has been retained. The first specificity subgroup includes CDH8 and CDH11, and likely CDH24, the second specificity subgroup includes CDH6, CDH9 and CDH10, and the third specificity subgroup includes CDH7, CDH12, CDH18, CDH20 and CDH22. The CDH8, CDH11, and CDH24 group does not bind to the others, while binding interactions are found within the other branches of the phylogenetic tree. Divergent type II cadherin CDH5 and CDH19 could not be placed in these specificity subgroups (Brasch et al. 2018).
References, PMID: 22555008, 29742438, 28268172

Participating genes (sub-pathways included) (33): ADAM19, ADAM33, AGO1, AGO2, AGO3, AGO4, AMOT, ANGPTL4, BHLHE22, CDH11, CDH19, CDH24, CDH8, CTNNA1, CTNNB1, CTNND1, FOXF1, HEYL, HOXC8, ILF3, JUP, MIR200C, MIR451A, MOV10, PRDM8, SNAI1, SOX10, SP1, TNRC6A, TNRC6B, TNRC6C, ZC3H12A, ZEB2